EC 2.7.11.22: cyclin-dependent kinase (BRENDA) (part 11 of 23)

Inhibitors (-) (continued):
- Cdk2 inhibitor II; Homo sapiens [Moore 2007]
- Cdk2DN (inhibition of Cdk2, induces phosphorylation of ataxia-telangiectasia mutated substrates); Homo sapiens [Enders 2006]
- Cdk4/'6 Inhibitor IV; Homo sapiens [Uchiyama 2010]
- chrysin (a flavonoid inhibitor of CDK6, CDK5, and CDK1); Homo sapiens [Lu 2005]
- CIP (154-279); Homo sapiens [Tan 2010]
- cki-1; Caenorhabditis elegans [Buck 2009]
- cki-2; Caenorhabditis elegans [Buck 2009]
- Cks1 (Cks 1 protein inactivates Cdk2, activation of Chk1 leads to inactivation of Cdk2 by promoting phosphorylation-dependent turnover of the Cdk activating phosphatase Cdc25A); Homo sapiens [Liberal 2012]
- CVT-313 (inhibitor used in treatment of neointimal hyperplasia, IC50 for CDK1 is 0.004 mM, for CDK2 0.0005 mM, and for CDK4 0.215 mM); Rattus norvegicus [Andres 2004]
- cyclin D1 (inhibits the association and activation of androgen receptor by CDK6); Homo sapiens [Lim 2005]
- cyclin-dependent kinase inhibitor 1B (protein CDKN1B, also called p27kip1); Mus musculus [Lin 2009]
- cyclin-dependent kinase inhibitor p27KIP1; Homo sapiens [Flores 2010]
- deoxyvariolin B; Homo sapiens [Wang 2008a]
- dinaciclib; Homo sapiens [Vymetalova 2016]
- DN-CDK2 (suppresses CDK2 activity and partially increases erlotinib sensitivity); Homo sapiens [Yamasaki 2007]
- DRB; Homo sapiens [Wang 2008a]
- E2F1 peptide (81PALGRPPVKRRLDLE95); Homo sapiens [Cuomo 2011]
- erlotinib (erlotinib treatment of breast cancer cells suppresses CDK2 activity; suppresses CDK2 activity, which is critical for cellular sensitivity to erlotinib, regardless of EGFR expression level. CDK1, CDK4 and CDK6 is not associated with erlotinib sensitivity); Homo sapiens [Yamasaki 2007]
- ethyl 4-[[1-methyl-3-(methylcarbamoyl)-4,5-dihydro-1H-pyrazolo[4,3-h]quinazolin-8-yl]amino]piperidine-1-carboxylate; Homo sapiens [Traquandi 2010]
- ethyl [2-([[4-(1,3-benzothiazol-2-yl)thiophen-2-yl]sulfonyl]amino)-1,3-thiazol-4-yl]acetate; Homo sapiens [Malmstroem 2012]
- FAALS (five amino-acid peptide inhibitor that is directed toward a noncatalytic binding pocket and which disrupts the cdk2/cyklin E complex); Homo sapiens [Chen 2008b]
- fascaplysin (CDK4- and CDK6-specific inhibitor); Homo sapiens [Leitch 2009]
- fisetin (a flavonol inhibitor of CDK6, CDK5, and CDK1, binding structure with CDK6 involving V101, E61, K43, D163, and E99 of CDK6, overview); Homo sapiens [Lu 2005]
- flavopiridol; Homo sapiens, Rattus norvegicus, Asteroidea [Furet 2003, VanderWel 2005, Rideout 2003, Ngompaza-Diarra 2012, Albert 2014, Vymetalova 2016, Petrone 2016]
- flavopiridol (a potent CDK9 inhibitor); Homo sapiens [Wang 2012]
- flavopiridol (alvocidib); Homo sapiens [Wang 2008a]
- flavopiridol (an effective flavonoid inhibitor of CDK6, CDK5, and CDK1); Homo sapiens [Lu 2005]
- flavopiridol (inhibitor used in treatment of neointimal hyperplasia, IC50 for CDK1 is 0.0005 mM, for CDK2 0.0001 mM, for CDK4 0.000065 mM, for CDK6 0.00006 mM, and for CDK7 0.00011-0.0003 mM); Rattus norvegicus [Andres 2004]
- flavopiridol (maximal inhibition at 24 h with doses of 200 nM or higher); Homo sapiens [Bonvini 2009]
- flavopiridol (non-specific CDK inhibitor); Homo sapiens [Leitch 2009]
- flavopiridol (specific cyclin-dependent kinase inhibitor); Homo sapiens [Sanchez 2004]
- ginsenoside F1 (noncompetitive inhibition); Homo sapiens [Chen 2013]
- ginsenoside Rb1 (noncompetitive inhibition); Homo sapiens [Chen 2013]
- ginsenoside Re (noncompetitive inhibition); Homo sapiens [Chen 2013]
- ginsenoside Rf (noncompetitive inhibition); Homo sapiens [Chen 2013]
- ginsenoside Rg1 (noncompetitive inhibition); Homo sapiens [Chen 2013]
- ginsenoside Rg2 (noncompetitive inhibition); Homo sapiens [Chen 2013]
- ginsenoside Rh1 (noncompetitive inhibition); Homo sapiens [Chen 2013]
- H1PAla (noncompetitive inhibitor); Homo sapiens [Liu 2008]
- H1PPO4 (noncompetitive inhibitor); Homo sapiens [Liu 2008]
- H717; Homo sapiens [Furet 2003, Leitch 2009]
- hymenialdisine; Homo sapiens [Furet 2003, Leitch 2009]
- ICK1; Arabidopsis thaliana [Wang 2008b]
- ICK2; Arabidopsis thaliana [Wang 2008b]
- ICK3; Arabidopsis thaliana [Wang 2008b]
- ICK4; Arabidopsis thaliana [Wang 2008b]
- ICK5; Arabidopsis thaliana [Wang 2008b]
- ICK6; Arabidopsis thaliana [Wang 2008b]
- ICK7; Arabidopsis thaliana [Wang 2008b]
- IkappaBalpha (human protein, competes with INK4 proteins for binding sites on CDK4, CDK4 is bound at the N-terminal ankyrin repeats, while the C-terminal ankyrin repeats bind NF-kappaB, structure analysis); Homo sapiens [Li 2003a]
- indirubin 3'-monoxime; Homo sapiens [Wang 2008a]
- indirubin-3'-monoxime; Homo sapiens [Furet 2003]
- indirubin-3'-monoxime (82% inhibition of CDK2 at 0.01 mM); Homo sapiens [Bain 2003]
- indirubin-3'-oxime; Homo sapiens [Malmstroem 2012]
- indirubin-5-sulfonic acid; Homo sapiens [Furet 2003]
- INK4 proteins (inhibit CDK4); Homo sapiens, Mus musculus, Rattus norvegicus [Andres 2004]
- insulin-like growth factor binding protein-3 (decreases the phosphorylation activity of CDK2 and CDK4); Homo sapiens [Kim 2009]
- isopentenyladenine; Homo sapiens [Furet 2003]
- isopentenyladenine (potent inhibitor of CDK1/cyclin B); Homo sapiens [Leitch 2009]
- kaempferol (a less potent flavonoid inhibitor of CDK6, CDK5, and CDK1); Homo sapiens [Lu 2005]
- kenpaullone (78% inhibition of CDK2 at 0.01 mM); Homo sapiens [Bain 2003]
- KSLNRPFPDKIPELK; Homo sapiens [Cuomo 2011]
- LAALS (five amino-acid peptide inhibitor that is directed toward a noncatalytic binding pocket and which disrupts the cdk2/cyklin E complex); Homo sapiens [Chen 2008b]
- LDC000067; Homo sapiens [Vymetalova 2016]
- LDC000067 (highly specific inhibitor for isoform CDK9, i.e. 3-((6-(2-methoxyphenyl)pyrimidin-4-yl)aminophenyl)methane sulfonamide); Homo sapiens [Albert 2014]
- LiCl (slight inhibition of T231 phosphorylation by p25-Cdk5 kinase complex); Homo sapiens [Hamdane 2003]
- luteolin (a flavonoid inhibitor of CDK5 and CDK1); Homo sapiens [Lu 2005]
- membranes (of brain and liver, Cdk5-p35 is negatively regulated by interaction with membranes, mechanism); Rattus norvegicus [Zhu 2005]
- meridianin A; Homo sapiens [Wang 2008a]
- meridianin G; Homo sapiens [Wang 2008a]
- meriolin; Homo sapiens [Leitch 2009]
- meriolin 1; Homo sapiens [Wang 2008a]
- meriolin 2; Homo sapiens [Wang 2008a]
- meriolin 3; Homo sapiens [Wang 2008a]
- Myt1 (Cdk1 inhibitor); Homo sapiens [Sanchez 2003]
- N-(1-[4-[(5-fluoro-6,8-dimethyl-5,6-dihydroimidazo[1',5':1,2]pyrido[3,4-d]pyrimidin-2-yl)amino]phenyl]azetidin-3-yl)acetamide; Homo sapiens [Finlay 2008]
- N-(2-methoxyethyl)-4-([4-[2-methyl-1-(1-methylethyl)-1H-imidazol-5-yl]pyrimidin-2-yl]amino)benzenesulfonamide; Homo sapiens [Anderson 2008]
- N-(2-methoxyethyl)-4-([4-[2-methyl-1-(2-methylpropyl)-1H-imidazol-5-yl]pyrimidin-2-yl]amino)benzenesulfonamide; Homo sapiens [Anderson 2008]
- N-(2-methoxyethyl)-4-[[4-(1,2,4-trimethyl-1H-imidazol-5-yl)pyrimidin-2-yl]amino]benzenesulfonamide; Homo sapiens [Anderson 2008]
- N-(3-{[5-chloro-4-(1H-indol-3-yl)pyrimidin-2-yl]amino}phenyl)-4-{[(2E)-4-(dimethylamino)but-2-enoyl]amino}benzamide; Homo sapiens [Vymetalova 2016]
- N-(4-[4-[(2-methoxyethyl)sulfonyl]piperazin-1-yl]phenyl)-6,8-dimethyl-5,6-dihydroimidazo[1',5':1,2]pyrido[3,4-d]pyrimidin-2-amine; Homo sapiens [Finlay 2008]
- N-(4-[[3-(dimethylamino)propyl]sulfonyl]phenyl)-4-(1,2-dimethyl-1H-imidazol-5-yl)pyrimidin-2-amine; Homo sapiens [Anderson 2008]
- N-(4-[[3-(dimethylamino)propyl]sulfonyl]phenyl)-4-[2-methyl-1-(1-methylethyl)-1H-imidazol-5-yl]pyrimidin-2-amine; Homo sapiens [Anderson 2008]
- N-(5-nitro-1H-indazol-3-yl)-2-phenylacetamide; Homo sapiens [Lee 2008]
- N-(6-amino-pyrimidin-4-yl)-sulfanilic acid amide; Homo sapiens [Furet 2003]
- N-1-dimethyl-8-([1-[(4-methylpiperazin-1-yl)carbonyl]piperidin-4-yl]amino)-4,5-dihydro-1H-pyrazolo[4,3-h]quinazoline-3-carboxamide; Homo sapiens [Traquandi 2010]
- N-1-dimethyl-8-[(1-methylpiperidin-4-yl)amino]-4,5-dihydro-1H-pyrazolo[4,3-h]quinazoline-3-carboxamide; Homo sapiens [Traquandi 2010]
- N-1-dimethyl-8-[[1-(methylsulfonyl)piperidin-4-yl]amino]-4,5-dihydro-1H-pyrazolo[4,3-h]quinazoline-3-carboxamide; Homo sapiens [Traquandi 2010]
- N-1-dimethyl-8-[[1-(phenylcarbonyl)piperidin-4-yl]amino]-4,5-dihydro-1H-pyrazolo[4,3-h]quinazoline-3-carboxamide; Homo sapiens [Traquandi 2010]
- N-[(3R)-1-[4-[(5-fluoro-6,8-dimethyl-5,6-dihydroimidazo[1',5':1,2]pyrido[3,4-d]pyrimidin-2-yl)amino]phenyl]pyrrolidin-3-yl]acetamide; Homo sapiens [Finlay 2008]
- N-[(9bR)-5-oxo-2,3,5,9b-tetrahydro-1H-pyrrolo[2,1-alpha]isoindol-9-yl]-N'-pyridin-2-yl urea; Homo sapiens [Furet 2003]
- N-[(9bR)-5-oxo-2,3,5,9b-tetrahydro-1H-pyrrolo[2,1-alpha]isoindol-9-yl]-N'-{5-[(2S)-pyrrolidin-2-yl]-1H-pyrazol-3-yl urea; Homo sapiens [Furet 2003]
- N-[2-(1-aminohydrazino)ethyl]-4-[[4-(1,2-dimethyl-1H-imidazol-5-yl)pyrimidin-2-yl]amino]benzenesulfonamide; Homo sapiens [Anderson 2008]
- N-[2-(dimethylamino)ethyl]-4-[(4-imidazo[1,2-b]pyridazin-3-ylpyrimidin-2-yl)amino]benzenesulfonamide; Homo sapiens [Anderson 2008]
- N-[4-(4-[[(diethylamino)acetyl]sulfonyl]piperazin-1-yl)phenyl]-6,8-dimethyl-5,6-dihydroimidazo[1',5':1,2]pyrido[3,4-d]pyrimidin-2-amine; Homo sapiens [Finlay 2008]
- N-[4-(4-[[(dimethylamino)acetyl]sulfonyl]piperazin-1-yl)phenyl]-6,8-dimethyl-5,6-dihydroimidazo[1',5':1,2]pyrido[3,4-d]pyrimidin-2-amine; Homo sapiens [Finlay 2008]
- N-[4-(4-[[2-(dimethylamino)ethyl]sulfonyl]piperazin-1-yl)phenyl]-6,8-dimethyl-5,6-dihydroimidazo[1',5':1,2]pyrido[3,4-d]pyrimidin-2-amine; Homo sapiens [Finlay 2008]
- N-[4-(benzylsulfonyl)phenyl]-4-[2-methyl-1-(1-methylethyl)-1H-imidazol-5-yl]pyrimidin-2-amine; Homo sapiens [Anderson 2008]
- N-[4-[(2-methoxyethyl)sulfonyl]phenyl]-4-[2-methyl-1-(1-methylethyl)-1H-imidazol-5-yl]pyrimidin-2-amine; Homo sapiens [Anderson 2008]
- N-[5-(1,1-dioxidoisothiazolidin-2-yl)-1H-indazol-3-yl]-2-(3-fluorophenyl)acetamide; Homo sapiens [Lee 2008]
- N-[5-(1,1-dioxidoisothiazolidin-2-yl)-1H-indazol-3-yl]-2-(3-methylphenyl)acetamide; Homo sapiens [Lee 2008]
- N-[5-(1,1-dioxidoisothiazolidin-2-yl)-1H-indazol-3-yl]-2-(4-fluorophenyl)acetamide; Homo sapiens [Lee 2008]
- N-[5-(1,1-dioxidoisothiazolidin-2-yl)-1H-indazol-3-yl]-2-(4-hydroxyphenyl)acetamide; Homo sapiens [Lee 2008]
- N-[5-(1,1-dioxidoisothiazolidin-2-yl)-1H-indazol-3-yl]-2-(4-methylphenyl)acetamide; Homo sapiens [Lee 2008]
- N-[5-(1,1-dioxidoisothiazolidin-2-yl)-1H-indazol-3-yl]-2-(4-piperidin-1-ylphenyl)acetamide; Homo sapiens [Lee 2008]
- N-[5-(1,1-dioxidoisothiazolidin-2-yl)-1H-indazol-3-yl]-2-(4-pyridin-4-ylphenyl)acetamide; Homo sapiens [Lee 2008]
- N-[5-(1,1-dioxidoisothiazolidin-2-yl)-1H-indazol-3-yl]-2-[4-(methylsulfanyl)phenyl]acetamide; Homo sapiens [Lee 2008]
- N-[5-(1,1-dioxidoisothiazolidin-2-yl)-1H-indazol-3-yl]-2-[4-(methylsulfonyl)phenyl]acetamide; Homo sapiens [Lee 2008]
- N-[5-(1,1-dioxidoisothiazolidin-2-yl)-1H-indazol-3-yl]-2-naphthalen-1-ylacetamide; Homo sapiens [Lee 2008]
- N-[5-(1,1-dioxidoisothiazolidin-2-yl)-1H-indazol-3-yl]-2-naphthalen-2-ylacetamide; Homo sapiens [Lee 2008]
- N-[5-(1,1-dioxidoisothiazolidin-2-yl)-1H-indazol-3-yl]-2-phenylacetamide; Homo sapiens [Lee 2008]
- N-[5-(2,5-dioxoimidazolidin-1-yl)-1H-indazol-3-yl]-2-phenylacetamide; Homo sapiens [Lee 2008]
- N-[5-(2-oxopiperidin-1-yl)-1H-indazol-3-yl]-2-phenylacetamide; Homo sapiens [Lee 2008]
- N-[5-(2-oxopyrrolidin-1-yl)-1H-indazol-3-yl]-2-phenylacetamide; Homo sapiens [Lee 2008]
- N-[5-(dibutylamino)-1H-indazol-3-yl]-2-phenylacetamide; Homo sapiens [Lee 2008]
- N-[5-(diethylamino)-1H-indazol-3-yl]-2-phenylacetamide; Homo sapiens [Lee 2008]
- N-[5-(dipropylamino)-1H-indazol-3-yl]-2-phenylacetamide; Homo sapiens [Lee 2008]
- N-[5-(ethylamino)-1H-indazol-3-yl]-2-phenylacetamide; Homo sapiens [Lee 2008]
- N-benzyl-8-(cyclopentylamino)-N-hydroxy-1-methyl-4,5-dihydro-1H-pyrazolo[4,3-h]quinazoline-3-carboxamide; Homo sapiens [Traquandi 2010]
- N-cyclohexyl-8-(cyclopentylamino)-N-hydroxy-1-methyl-4,5-dihydro-1H-pyrazolo[4,3-h]quinazoline-3-carboxamide; Homo sapiens [Traquandi 2010]
- N-methyl-4-[[(2-oxo-1,2-dihydro-3H-indol-3-ylidene)methyl]amino]benzenesulfonamide; Homo sapiens [Furet 2003]
- N-methyl-[4-[2-(7-oxo-6,7-dihydro-8H-[1,3]thiazolo[5,4-e]indol-8-ylidene)hydrazino]phenyl]methanesulfonamide; Homo sapiens [Furet 2003]
- N2-(3-bromophenyl)-6-(cyclohexylmethoxy)-5-nitrosopyrimidine-2,4-diamine; Homo sapiens [Marchetti 2007]
- N2-(3-bromophenyl)-6-(cyclohexylmethoxy)pyrimidine-2,4-diamine; Homo sapiens [Marchetti 2007]
- N4-(6-aminopyrimidin-4-yl)-sulfanilamide (competitive inhibitor); Homo sapiens [Liu 2008]
- N6-Dimethylaminopurine (unspecific inhibitor of protein kinases); eukaryota [MacKintosh 1994]
- NMDA (inactivates Cdk5 by modulation of Ser67 on the protein phosphatase inhibitor-I, overview); Mus musculus [Wei 2005]
- NU-2058; Homo sapiens [Leitch 2009]
- NU-6027; Homo sapiens [Leitch 2009]
- NU2058; Homo sapiens [Furet 2003, Marchetti 2007]
- NU6027; Homo sapiens [Furet 2003, Marchetti 2007]
- NU6102 (highly potent and selective ATP-competitive inhibitor of CDK2); Homo sapiens [Marchetti 2007]
- OL567; Homo sapiens [Furet 2003, Leitch 2009]
- Olomoucine; eukaryota, Homo sapiens, Ostreococcus tauri, Rattus norvegicus, Mus musculus [MacKintosh 1994, Furet 2003, VanderWel 2005, Corellou 2005, Saito 2007, Jhou 2009]
- Olomoucine (Cdk5 inhibitor, tau protein phosphorylation at S202, S235, and S404 is inhibited to a basal level); Homo sapiens [Li 2006]
- Olomoucine (decreases by ca. 30% the phosphorylation of parkin); Homo sapiens [Avraham 2007]
- Olomoucine (specific inhibitor of CDK1, 2, 5, and 7); Homo sapiens [Leitch 2009]
- olomoucine II; Homo sapiens [Leitch 2009]
- oxindole-based compounds (highly selective for mrk, IC50 of mrk is 0.0015 mM, low cross-reactivity with PK5 and human CDK1); Plasmodium falciparum [Woodard 2003]
- p15Ink4b (INK4 protein); Homo sapiens, Mus musculus, Rattus norvegicus [Andres 2004]
- p16; Rattus norvegicus [Rideout 2003]
- p16 (i.e. p16INK4, inhibits CDK4, not CDK2); Homo sapiens [Vax 2003]
- p16 (wild-type and D84A mutant human INK4 protein, the mutant is only slightly inhibitory, p16 has regulatory function on the CDK4/cyclin D2 activity, p16 competes with IkappaBalpha for binding sites on CDK4, structure analysis); Homo sapiens [Li 2003a]
- p16(INK4a); Mus musculus [Fukasawa 2008]
- p16Ink4a (INK4 protein); Homo sapiens, Mus musculus, Rattus norvegicus [Andres 2004]
- p16Ink4a (as recombinant His-tagged protein); Homo sapiens [Cuomo 2011]
- p16Ink4a (inhibits the association and activation of androgen receptor by CDK6); Homo sapiens [Lim 2005]
- p18 (wild-type and D76A mutant human INK4 protein, the mutant is only slightly inhibitory, p18 competes with IkappaBalpha for binding sites on CDK4, structure analysis); Homo sapiens [Li 2003a]
- p18Ink4c (INK4 protein); Homo sapiens, Mus musculus, Rattus norvegicus [Andres 2004]
- p19Ink4d (INK4 protein); Homo sapiens, Mus musculus, Rattus norvegicus [Andres 2004]
- p21; Homo sapiens [Moore 2007]
- p21 (also named WAF1, SD1,or Cip1, specific inhibitor of CDK2, 4 and 6); Homo sapiens [Leitch 2009]
- p21 (induction of p21 by p53 leads to inhibition of Cdk2 and Cdk1 complexes); Homo sapiens [Enders 2006]
- p21 protein (i.e. Cip1 or Waf1, a Cdk-inhibitor); Homo sapiens, Xenopus laevis [D'Angiolella 2003]
- p21CIP (as recombinant GST-tagged protein); Homo sapiens [Cuomo 2011]
- p21Cip1; Rattus norvegicus [Mairet-Coello 2009]
- p21Cip1 (inhibits phosphorylation of tumor suppressor Rb); Homo sapiens [Shu 2007]
- p21Clp1 (forms a ternary complex with and is negatively regulated by p21Cip1, but not by its truncated fragment p21Cip1-D3); Homo sapiens [Shu 2007]
- p21v1 (endogenous CDK inhibitor); Homo sapiens [Leitch 2012]
- p21v2 (endogenous CDK inhibitor); Homo sapiens [Leitch 2012]
- p21WAF1/CIP1 (potent CDK inhibitor); Mus musculus [Fukasawa 2008]
- p21WAF1/CIP1 (specific Cdk inhibitor, efficiently prevents etoposide-induced apoptotic cell death); Homo sapiens [Choi 2007]
- p27; Rattus norvegicus, Homo sapiens [Rideout 2003, Yamasaki 2007, Moore 2007]
- p27 (a CDK inhibitor); Homo sapiens [Moshe 2011]
- p27 (endogenous CDK inhibitor); Homo sapiens [Leitch 2012]
- P276-00; Homo sapiens [Wang 2008a]
- p27Kip1; Mus musculus, Homo sapiens, Rattus norvegicus [Fukasawa 2008, Moss 2010, Mairet-Coello 2009]
- p27Kip1 (as recombinant GST-tagged protein, formation of p27KIP1-cyclin A-CDK2 complex, the inhibitor interacts with both the cyclin and the CDK, analysis of the p27KIP1 docking site on cyclins, overview. p27KIP1 binds to the cyclin in a shallow groove where the hydrophobic amino acids of the MRAIL helix make multiple van der Waals contacts with p27KIP1); Homo sapiens [Cuomo 2011]
- p27Kip1 cyclin-dependent-kinase inhibitor; Homo sapiens [Lawrie 1997]
- p57KIP2; Rattus norvegicus [Mairet-Coello 2009]
- palbociclib; Homo sapiens [Vymetalova 2016]
- PD-0332991; Homo sapiens [Vymetalova 2016]
- PD183812; Homo sapiens [Leitch 2009]
- PHA-848125; Homo sapiens [Traquandi 2010]
- Pho81 phosphoprotein; Saccharomyces cerevisiae [Huang 2007]
- PKF049-365; Homo sapiens [Furet 2003]
- pRb peptide (866SNPPKPLKKLRFDIE880); Homo sapiens [Cuomo 2011]
- progesterone; Homo sapiens [Moore 2007]
- protopanaxatriol (noncompetitive inhibition); Homo sapiens [Chen 2013]
- purvalanol; Homo sapiens [Furet 2003]
- purvalanol (98% inhibition of CDK2 at 0.01 mM); Homo sapiens [Bain 2003]
- purvalanol A; Homo sapiens [VanderWel 2005, Uchiyama 2010]
- purvalanol B (specific inhibitor of CDK1, 2, 5, and 7); Homo sapiens [Leitch 2009]
- pyrazolopyridazine; Homo sapiens, Marthasterias glacialis [Brana 2005]
- quercetin (a less potent flavonoid inhibitor of CDK6, CDK5, and CDK1); Homo sapiens [Lu 2005]
- R547; Homo sapiens [Wang 2008a]
- RBG-286147; Homo sapiens [Wang 2008a]
- RNAi (depletion of PNQALRE by more than 80%, impairs cell proliferation, but fails to arrest the cell cycle at a discrete point); Mus musculus [Wohlbold 2006]
- RO-3306; Homo sapiens [Petrone 2016]

References:
[MacKintosh 1994] MacKintosh, C.; MacKintosh, R.W. Inhibitors of protein kinases and phosphatases (1994), Trends Biochem. Sci., 19, 444-448.
[Lawrie 1997] Lawrie, A.M.; Noble, M.E.; Tunnah, P.; Brown, N.R.; Johnson, L.N.; Endicott, J.A. Protein kinase inhibition by staurosporine revealed in details of the molecular interaction with CDK2 (1997), Nat. Struct. Biol., 4, 796-801.
[Bain 2003] Bain, J.; McLauchlan, H.; Elliott, M.; Cohen, P. The specificities of protein kinase inhibitors: an update (2003), Biochem. J., 371, 199-204.
[Hamdane 2003] Hamdane, M.; Sambo, A.V.; Delobel, P.; Begard, S.; Violleau, A.; Delacourte, A.; Bertrand, P.; Benavides, J.; Buee, L. Mitotic-like tau phosphorylation by p25-Cdk5 kinase complex (2003), J. Biol. Chem., 278, 34026-34034.
[Li 2003a] Li, J.; Joo, S.H.; Tsai, M.D. An NF-kappaB-specific inhibitor, IkappaBalpha, binds to and inhibits cyclin-dependent kinase 4 (2003), Biochemistry, 42, 13476-13483.
[Andres 2004] Andres, V. Control of vascular cell proliferation and migration by cyclin-dependent kinase signalling: new perspectives and therapeutic potential (2004), Cardiovasc. Res., 63, 11-21.
[Furet 2003] Furet, P. X-ray crystallographic studies of CDK2, a basis for cyclin-dependent kinase inhibitor design in anti-cancer drug research (2003), Curr. Med. Chem. Anticancer Agents, 3, 15-23.
[D'Angiolella 2003] D'Angiolella, V.; Mari, C.; Nocera, D.; Rametti, L.; Grieco, D. The spindle checkpoint requires cyclin-dependent kinase activity (2003), Genes Dev., 17, 2520-2525.
[Vax 2003] Vax, V.V.; Bibi, R.; Diaz-Cano, S.; Gueorguiev, M.; Kola, B.; Borboli, N.; Bressac-de Paillerets, B.; Walker, G.J.; Dedov, II; Grossman, A.B.; Korbonits, M. Activating point mutations in cyclin-dependent kinase 4 are not seen in sporadic pituitary adenomas, insulinomas or Leydig cell tumours (2003), J. Endocrinol., 178, 301-310.
[Woodard 2003] Woodard, C.L.; Li, Z.; Kathcart, A.K.; Terrell, J.; Gerena, L.; Lopez-Sanchez, M.; Kyle, D.E.; Bhattacharjee, A.K.; Nichols, D.A.; Ellis, W.; Prigge, S.T.; Geyer, J.A.; Waters, N.C. Oxindole-based compounds are selective inhibitors of Plasmodium falciparum cyclin dependent protein kinases (2003), J. Med. Chem., 46, 3877-3882.
[VanderWel 2005] VanderWel, S.N.; Harvey, P.J.; McNamara, D.J.; Repine, J.T.; Keller, P.R.; Quin, J.3rd.; Booth, R.J.; Elliott, W.L.; Dobrusin, E.M.; Fry, D.W.; Toogood, P.L. Pyrido[2,3-d]pyrimidin-7-ones as specific inhibitors of cyclin-dependent kinase 4 (2005), J. Med. Chem., 48, 2371-2387.
[Brana 2005] Brana, M.F.; Cacho, M.; Garcia, M.L.; Mayoral, E.P.; Lopez, B.; de Pascual-Teresa, B.; Ramos, A.; Acero, N.; Llinares, F.; Munoz-Mingarro, D.; Lozach, O.; Meijer, L. Pyrazolo[3,4-c]pyridazines as novel and selective inhibitors of cyclin-dependent kinases (2005), J. Med. Chem., 48, 6843-6854.
[Lu 2005] Lu, H.; Chang, D.J.; Baratte, B.; Meijer, L.; Schulze-Gahmen, U. Crystal structure of a human cyclin-dependent kinase 6 complex with a flavonol inhibitor, fisetin (2005), J. Med. Chem., 48, 737-743.
[Wei 2005] Wei, F.Y.; Tomizawa, K.; Ohshima, T.; Asada, A.; Saito, T.; Nguyen, C.; Bibb, J.A.; Ishiguro, K.; Kulkarni, A.B.; Pant, H.C.; Mikoshiba, K.; Matsui, H.; Hisanaga, S. Control of cyclin-dependent kinase 5 (Cdk5) activity by glutamatergic regulation of p35 stability (2005), J. Neurochem., 93, 502-512.
[Zhu 2005] Zhu, Y.S.; Saito, T.; Asada, A.; Maekawa, S.; Hisanaga, S. Activation of latent cyclin-dependent kinase 5 (Cdk5)-p35 complexes by membrane dissociation (2005), J. Neurochem., 94, 1535-1545.
[Rideout 2003] Rideout, H.J.; Wang, Q.; Park, D.S.; Stefanis, L. Cyclin-dependent kinase activity is required for apoptotic death but not inclusion formation in cortical neurons after proteasomal inhibition (2003), J. Neurosci., 23, 1237-1245.
[Sanchez 2003] Sanchez, V.; McElroy, A.K.; Spector, D.H. Mechanisms governing maintenance of Cdk1/cyclin B1 kinase activity in cells infected with human cytomegalovirus (2003), J. Virol., 77, 13214-13224.
[Sanchez 2004] Sanchez, V.; McElroy, A.K.; Yen, J.; Tamrakar, S.; Clark, C.L.; Schwartz, R.A.; Spector, D.H. Cyclin-dependent kinase activity is required at early times for accurate processing and accumulation of the human cytomegalovirus UL122-123 and UL37 immediate-early transcripts and at later times for virus production (2004), J. Virol., 78, 11219-11232.
[Corellou 2005] Corellou, F.; Camasses, A.; Ligat, L.; Peaucellier, G.; Bouget, F.Y. Atypical regulation of a green lineage-specific B-type cyclin-dependent kinase (2005), Plant Physiol., 138, 1627-1636.
[Lim 2005] Lim, J.T.; Mansukhani, M.; Weinstein, I.B. Cyclin-dependent kinase 6 associates with the androgen receptor and enhances its transcriptional activity in prostate cancer cells (2005), Proc. Natl. Acad. Sci. USA, 102, 5156-5161.
[Choi 2007] Choi, J.S.; Shin, S.; Jin, Y.H.; Yim, H.; Koo, K.T.; Chun, K.H.; Oh, Y.T.; Lee, W.H.; Lee, S.K. Cyclin-dependent protein kinase 2 activity is required for mitochondrial translocation of Bax and disruption of mitochondrial transmembrane potential during etoposide-induced apoptosis (2007), Apoptosis, 12, 1229-1241.
[Li 2006] Li, T.; Hawkes, C.; Qureshi, H.Y.; Kar, S.; Paudel, H.K. Cyclin-dependent protein kinase 5 primes microtubule-associated protein tau site-specifically for glycogen synthase kinase 3beta (2006), Biochemistry, 45, 3134-3145.
[Wohlbold 2006] Wohlbold, L.; Larochelle, S.; Liao, J.C.; Livshits, G.; Singer, J.; Shokat, K.M.; Fisher, R.P. The cyclin-dependent kinase (CDK) family member PNQALRE/CCRK supports cell proliferation but has no intrinsic CDK-activating kinase (CAK) activity (2006), Cell Cycle, 5, 546-554.
[Enders 2006] Enders, G.H.; Maude, S.L. Traffic safety for the cell: influence of cyclin-dependent kinase activity on genomic stability (2006), Gene, 371, 1-6.
[Avraham 2007] Avraham, E.; Rott, R.; Liani, E.; Szargel, R.; Engelender, S. Phosphorylation of Parkin by the cyclin-dependent kinase 5 at the linker region modulates its ubiquitin-ligase activity and aggregation (2007), J. Biol. Chem., 282, 12842-12850.
[Yamasaki 2007] Yamasaki, F.; Zhang, D.; Bartholomeusz, C.; Sudo, T.; Hortobagyi, G.N.; Kurisu, K.; Ueno, N.T. Sensitivity of breast cancer cells to erlotinib depends on cyclin-dependent kinase 2 activity (2007), Mol. Cancer Ther., 6, 2168-2177.
[Shu 2007] Shu, F.; Lv, S.; Qin, Y.; Ma, X.; Wang, X.; Peng, X.; Luo, Y.; Xu, B.E.; Sun, X.; Wu, J. Functional characterization of human PFTK1 as a cyclin-dependent kinase (2007), Proc. Natl. Acad. Sci. USA, 104, 9248-9253.
[Moore 2007] Moore, N.L.; Narayanan, R.; Weigel, N.L. Cyclin dependent kinase 2 and the regulation of human progesterone receptor activity (2007), Steroids, 72, 202-209.
[Liu 2008] Liu, M.; Choi, S.; Cuny, G.D.; Ding, K.; Dobson, B.C.; Glicksman, M.A.; Auerbach, K.; Stein, R.L. Kinetic studies of Cdk5/p25 kinase: phosphorylation of tau and complex inhibition by two prototype inhibitors (2008), Biochemistry, 47, 8367-8377.
[Fukasawa 2008] Fukasawa, K. P53, cyclin-dependent kinase and abnormal amplification of centrosomes (2008), Biochim. Biophys. Acta, 1786, 15-23.
[Lee 2008] Lee, J.; Choi, H.; Kim, K.H.; Jeong, S.; Park, J.W.; Baek, C.S.; Lee, S.H. Synthesis and biological evaluation of 3,5-diaminoindazoles as cyclin-dependent kinase inhibitors (2008), Bioorg. Med. Chem. Lett., 18, 2292-2295.
[Finlay 2008] Finlay, M.R.; Acton, D.G.; Andrews, D.M.; Barker, A.J.; Dennis, M.; Fisher, E.; Graham, M.A.; Green, C.P.; Heaton, D.W.; Karoutchi, G.; Loddick, S.A.; Morgentin, R.; Roberts, A.; Tucker, J.A.; Weir, H.M. Imidazole piperazines: SAR and development of a potent class of cyclin-dependent kinase inhibitors with a novel binding mode (2008), Bioorg. Med. Chem. Lett., 18, 4442-4446.
[Anderson 2008] Anderson, M.; Andrews, D.M.; Barker, A.J.; Brassington, C.A.; Breed, J.; Byth, K.F.; Culshaw, J.D.; Finlay, M.R.; Fisher, E.; McMiken, H.H.; Green, C.P.; Heaton, D.W.; Nash, I.A.; Newcombe, N.J.; Oakes, S.E.; Pauptit, R.A.; Roberts, A.; Stanway, J.J.; Thomas, A.P.; Tucker, J.A.; Walker, M.; Weir, H.M. Imidazoles: SAR and development of a potent class of cyclin-dependent kinase inhibitors (2008), Bioorg. Med. Chem. Lett., 18, 5487-5492.
[Saito 2007] Saito, T.; Konno, T.; Hosokawa, T.; Asada, A.; Ishiguro, K.; Hisanaga, S. p25/cyclin-dependent kinase 5 promotes the progression of cell death in nucleus of endoplasmic reticulum-stressed neurons (2007), J. Neurochem., 102, 133-140.
[Huang 2007] Huang, D.; Friesen, H.; Andrews, B. Pho85, a multifunctional cyclin-dependent protein kinase in budding yeast (2007), Mol. Microbiol., 66, 303-314.
[Marchetti 2007] Marchetti, F.; Sayle, K.L.; Bentley, J.; Clegg, W.; Curtin, N.J.; Endicott, J.A.; Golding, B.T.; Griffin, R.J.; Haggerty, K.; Harrington, R.W.; Mesguiche, V.; Newell, D.R.; Noble, M.E.; Parsons, R.J.; Pratt, D.J.; Wang, L.Z.; Hardcastle, I.R. Structure-based design of 2-arylamino-4-cyclohexylmethoxy-5-nitroso-6-aminopyrimidine inhibitors of cyclin-dependent kinase 2 (2007), Org. Biomol. Chem., 5, 1577-1585.
[Chen 2008b] Chen, H.; Van Duyne, R.; Zhang, N.; Kashanchi, F.; Zeng, C. A novel binding pocket of cyclin-dependent kinase 2 (2008), Proteins, 74, 122-132.
[Wang 2008a] Wang, S.; Fischer, P.M. Cyclin-dependent kinase 9: a key transcriptional regulator and potential drug target in oncology, virology and cardiology (2008), Trends Pharmacol. Sci., 29, 302-313.
[Lin 2009] Lin, H.; Hu, G.X.; Dong, L.; Dong, Q.; Mukai, M.; Chen, B.B.; Holsberger, D.R.; Sottas, C.M.; Cooke, P.S.; Lian, Q.Q.; Li, X.K.; Ge, R.S. Increased proliferation but decreased steroidogenic capacity in Leydig cells from mice lacking cyclin-dependent kinase inhibitor 1B (2009), Biol. Reprod., 80, 1232-1238.
[Leitch 2009] Leitch, A.E.; Haslett, C.; Rossi, A.G. Cyclin-dependent kinase inhibitor drugs as potential novel anti-inflammatory and pro-resolution agents (2009), Br. J. Pharmacol., 158, 1004-1016.
[Uchiyama 2010] Uchiyama, H.; Sowa, Y.; Wakada, M.; Yogosawa, M.; Nakanishi, R.; Horinaka, M.; Shimazaki, C.; Taniwaki, M.; Sakai, T. Cyclin-dependent kinase inhibitor SU9516 enhances sensitivity to methotrexate in human T-cell leukemia Jurkat cells (2010), Cancer Sci., 101, 728-734.
[Buck 2009] Buck, S.H.; Chiu, D.; Saito, R.M. The cyclin-dependent kinase inhibitors, cki-1 and cki-2, act in overlapping but distinct pathways to control cell cycle quiescence during C. elegans development (2009), Cell Cycle, 8, 2613-2620.
[Jhou 2009] Jhou, R.S.; Sun, K.H.; Sun, G.H.; Wang, H.H.; Chang, C.I.; Huang, H.C.; Lu, S.Y.; Tang, S.J. Inhibition of cyclin-dependent kinases by olomoucine and roscovitine reduces lipopolysaccharide-induced inflammatory responses via down-regulation of nuclear factor kappaB (2009), Cell Prolif., 42, 141-149.
[Bonvini 2009] Bonvini, P.; Zorzi, E.; Mussolin, L.; Monaco, G.; Pigazzi, M.; Basso, G.; Rosolen, A. The effect of the cyclin-dependent kinase inhibitor flavopiridol on anaplastic large cell lymphoma cells and relationship with NPM-ALK kinase expression and activity (2009), Haematologica, 94, 944-955.
[Kim 2009] Kim, H.S.; Lee, W.J.; Lee, S.W.; Chae, H.W.; Kim, D.H.; Oh, Y. Insulin-like growth factor binding protein-3 induces G1 cell cycle arrest with inhibition of cyclin-dependent kinase 2 and 4 in MCF-7 human breast cancer C´cells (2009), Horm. Metab. Res., 42, 165-172.
[Moss 2010] Moss, S.C.; Lightell, D.J.; Marx, S.O.; Marks, A.R.; Woods, T.C. Rapamycin regulates endothelial cell migration through regulation of the cyclin-dependent kinase inhibitor, p27Kip1 (2010), J. Biol. Chem., 285, 11991-11997.
[Wang 2008b] Wang, H.; Zhou, Y.; Bird, D.A.; Fowke, L.C. Functions, regulation and cellular localization of plant cyclin-dependent kinase inhibitors (2008), J. Microsc., 231, 234-246.
[Tan 2010] Tan, V.B.; Zhang, B.; Lim, K.M.; Tay, T.E. Explaining the inhibition of cyclin-dependent kinase 5 by peptides derived from p25 with molecular dynamics simulations and MM-PBSA (2010), J. Mol. Model., 16, 1-8.
[Mairet-Coello 2009] Mairet-Coello, G.; Tury, A.; DiCicco-Bloom, E. Insulin-like growth factor-1 promotes G1/S cell cycle progression through bidirectional regulation of cyclins and cyclin-dependent kinase inhibitors via the phosphatidylinositol 3-kinase/Akt pathway in developing rat cerebral cortex (2009), J. Neurosci., 29, 775-788.
[Malmstroem 2012] Malmstroem, J.; Viklund, J.; Slivo, C.; Costa, A.; Maudet, M.; Sandelin, C.; Hiller, G.; Olsson, L.L.; Aagaard, A.; Geschwindner, S.; Xue, Y.; Vasaenge, M. Synthesis and structure-activity relationship of 4-(1,3-benzothiazol-2-yl)-thiophene-2-sulfonamides as cyclin-dependent kinase 5 (cdk5)/p25 inhibitors (2012), Bioorg. Med. Chem. Lett., 22, 5919-5923.
[Leitch 2012] Leitch, A.E.; Lucas, C.D.; Marwick, J.A.; Duffin, R.; Haslett, C.; Rossi, A.G. Cyclin-dependent kinases 7 and 9 specifically regulate neutrophil transcription and their inhibition drives apoptosis to promote resolution of inflammation (2012), Cell Death Differ., 19, 1950-1961.
[Flores 2010] Flores, O.; Wang, Z.; Knudsen, K.E.; Burnstein, K.L. Nuclear targeting of cyclin-dependent kinase 2 reveals essential roles of cyclin-dependent kinase 2 localization and cyclin E in vitamin D-mediated growth inhibition (2010), Endocrinology, 151, 896-908.
[Ngompaza-Diarra 2012] Ngompaza-Diarra, J.; Bettayeb, K.; Gresh, N.; Meijer, L.; Oumata, N. Synthesis and biological evaluation of selective and potent cyclin-dependent kinase inhibitors (2012), Eur. J. Med. Chem., 56, 210-216.
[Moshe 2011] Moshe, Y.; Bar-On, O.; Ganoth, D.; Hershko, A. Regulation of the action of early mitotic inhibitor 1 on the anaphase-promoting complex/cyclosome by cyclin-dependent kinases (2011), J. Biol. Chem., 286, 16647-16657.
[Cuomo 2011] Cuomo, M.E.; Platt, G.M.; Pearl, L.H.; Mittnacht, S. Cyclin-cyclin-dependent kinase regulatory response is linked to substrate recognition (2011), J. Biol. Chem., 286, 9713-9725.
[Traquandi 2010] Traquandi, G.; Ciomei, M.; Ballinari, D.; Casale, E.; Colombo, N.; Croci, V.; Fiorentini, F.; Isacchi, A.; Longo, A.; Mercurio, C.; Panzeri, A.; Pastori, W.; Pevarello, P.; Volpi, D.; Roussel, P.; Vulpetti, A.; Brasca, M.G. Identification of potent pyrazolo[4,3-h]quinazoline-3-carboxamides as multi-cyclin-dependent kinase inhibitors (2010), J. Med. Chem., 53, 2171-2187.
[Wang 2012] Wang, H.; Xu, Y.; Fang, Z.; Chen, S.; Balk, S.P.; Yuan, X. Doxycycline regulated induction of AKT in murine prostate drives proliferation independently of p27 cyclin dependent kinase inhibitor downregulation (2012), PLoS ONE, 7, e41330.
[Liberal 2012] Liberal, V.; Martinsson-Ahlzen, H.S.; Liberal, J.; Spruck, C.H.; Widschwendter, M.; McGowan, C.H.; Reed, S.I. Cyclin-dependent kinase subunit (Cks) 1 or Cks2 overexpression overrides the DNA damage response barrier triggered by activated oncoproteins (2012), Proc. Natl. Acad. Sci. USA, 109, 2754-2759.
[Chen 2013] Chen, N.; Yang, H.; Niu, J.; Liu, S. Determination of kinetic parameters and structure-activity relationships of ginsenosides as inhibitors of cyclin-dependent kinase 5/p25 using ultra-pressure liquid chromatography with triple quadrupole tandem mass spectrometry (2013), Rapid Commun. Mass Spectrom., 27, 985-992.
[Albert 2014] Albert, T.K.; Rigault, C.; Eickhoff, J.; Baumgart, K.; Antrecht, C.; Klebl, B.; Mittler, G.; Meisterernst, M. Characterization of molecular and cellular functions of the cyclin-dependent kinase CDK9 using a novel specific inhibitor (2014), Br. J. Pharmacol., 171, 55-68.
[Vymetalova 2016] Vymetalova, L.; Havlicek, L.; Sturc, A.; Skraskova, Z.; Jorda, R.; Pospisil, T.; Strnad, M.; Krystof, V. 5-Substituted 3-isopropyl-7-[4-(2-pyridyl)benzyl]amino-1(2)H-pyrazolo[4,3-d]pyrimidines with anti-proliferative activity as potent and selective inhibitors of cyclin-dependent kinases (2016), Eur. J. Med. Chem., 110, 291-301.
[Petrone 2016] Petrone, A.; Adamo, M.E.; Cheng, C.; Kettenbach, A.N. Identification of candidate cyclin-dependent kinase 1 (Cdk1) substrates in mitosis by quantitative phosphoproteomics (2016), Mol. Cell. Proteomics, 15, 2448-2461.